RAD9B: pathway-derived functional interactions
Reactome functional interaction network. Organism: Homo sapiens.

RAD9B acts on [catalysis] TP53.
RAD9B is acted on by [catalysis, same complex, shared input] RAD17, RFC2, RFC3, RFC4, RFC5, RPA1, RPA2, RPA3.
RAD9B is acted on by [catalysis] ERCC1, ERCC4.
RAD9B is functionally linked, without direction, to [same complex, shared input] ATM, ATR, ATRIP, BARD1, BLM, BRCA1, BRIP1, CHEK1, CLSPN, DNA2, EXO1, KAT5, MRE11, NBN, RAD50, RAD51, RAD52, RBBP8, RHNO1, RMI1, RMI2, TIMELESS, TIPIN, TOP3A, TOPBP1, WRN.
RAD9B is functionally linked, without direction, to [same complex] HUS1, RAD1.
RAD9B is functionally linked, without direction, to [shared input] BRCA2, SEM1.